Curated chemical-gene interactions, Comparative Toxicogenomics Database
Organism: Homo sapiens

The compound binds to protein:
- ALB (PMID 17489621)

Effects on cell and tissue processes:
- the compound affects positive regulation of apoptotic process, in T-Lymphocytes, Cells, Cultured (PMID 9144456)

Compound: phenylmercuric chloride (MeSH C008859)
